# Phenytoin Action Pathway (New) (SMP0126264, PW127853)

Organism: Homo sapiens
Category: Metabolite Pathway / Drug Action

## Description
Phenytoin is an anticonvulsant drug used in the prophylaxis and control of various types of seizures. It can be found under the brand names Dilantin and Phenytek. Although phenytoin first appeared in the literature in 1946, it has taken decades for the mechanism of action to be more specifically elucidated. Although several scientists were convinced that phenytoin altered sodium permeability, it wasn’t until the 1980’s that this phenomenon was linked to voltage-gated sodium channels. Phenytoin is often described as a non-specific sodium channel blocker and targets almost all voltage-gated sodium channel subtypes. More specifically, phenytoin prevents seizures by inhibiting the positive feedback loop that results in neuronal propagation of high frequency action potentials. Phenytoin is believed to protect against seizures by causing voltage-dependent block of voltage gated sodium channels. This blocks sustained high frequency repetitive firing of action potentials. This is accomplished by reducing the amplitude of sodium-dependent action potentials through enhancing steady-state inactivation. Sodium channels exist in three main conformations: the resting state, the open state, and the inactive state. Phenytoin binds preferentially to the inactive form of the sodium channel. Because it takes time for the bound drug to dissassociate from the inactive channel, there is a time-dependent block of the channel. Since the fraction of inactive channels is increased by membrane depolarization as well as by repetitive firing, the binding to the inactive state by phenytoin sodium can produce voltage-dependent, use-dependent and time-dependent block of sodium-dependent action potentials. Phenytoin is typically administered as an oral capsule, but can also be delivered via intravenous or intramuscular injection. Some side effects of using phenytoin may include headaches, drowsiness, nervousness, and constipation.

## Proteins
Glutamate receptor 1 (GRIA1, P42261); Glutamate receptor 2 (GRIA2, P42262); Glutamate [NMDA] receptor subunit epsilon-1 (GRIN2A, Q12879); Glutamate [NMDA] receptor subunit zeta-1 (GRIN1, Q05586); Glutamate [NMDA] receptor subunit epsilon-3 (GRIN2C, Q14957); Glutamate [NMDA] receptor subunit epsilon-2 (GRIN2B, Q13224); Glutamate [NMDA] receptor subunit epsilon-4 (GRIN2D, O15399); Glutamate [NMDA] receptor subunit 3A (GRIN3A, Q8TCU5); Glutamate [NMDA] receptor subunit 3B (GRIN3B, O60391); Sodium channel protein type 2 subunit alpha (SCN2A, Q99250); Potassium voltage-gated channel subfamily D member 2 (KCND2, Q9NZV8); Kv channel-interacting protein 2 (KCNIP2, Q9NS61); Voltage-dependent P/Q-type calcium channel subunit alpha-1A (CACNA1A, O00555); Voltage-dependent L-type calcium channel subunit beta-1 (CACNB1, Q02641); Voltage-dependent calcium channel subunit alpha-2/delta-2 (CACNA2D2, Q9NY47); Voltage-dependent T-type calcium channel subunit alpha-1H (CACNA1H, O95180); Voltage-dependent T-type calcium channel subunit alpha-1G (CACNA1G, O43497)

## Compounds and other labels in the diagram
Calcium; Inhibition; Phenytoin; Potassium; Sodium

## References
PMID 29126136, PMID 15208697, PMID 9843794, PMID 10470851, PMID 10551270, PMID 11287421, PMID 10676964, PMID 11263977, PMID 11176968, PMID 10049321, PMID 8898206, PMID 1385409, PMID 1309651, PMID 7916667, PMID 9880589, PMID 10766861, PMID 10762351